Organism: not recorded

## Reactions catalysed
Galactosylceramide (d18:1/16:0) => Ceramide (d18:1/18:0)

Enzyme or complex: Galactocerebrosidase (Galactosylceramidase, GALC, UniProt E1B7K0)